Pyochelin (cpd08828) in ModelSEED biochemistry

formula C14H15N2O3S2, charge -1, mass 323.0; SMILES CN1[C@@H]([C@H]2CSC(c3ccccc3O)=N2)SC[C@H]1C(=O)[O-]; InChIKey NYBZAGXTZXPYND-GBIKHYSHSA-M

KEGG C12037; MetaCyc CPD-9992

Formed in:
- NADPH + S-Adenosyl-L-methionine + 2 L-Cysteine + SALC => 4 H2O + NADP + S-Adenosyl-homocysteine + Pyochelin (rxn21407)
- H2O + CPD-12091 <=> H+ + Pyochelin + PchF (rxn21415)
- NADPH + S-Adenosyl-L-methionine + 2 L-Cysteine + SALC => 4 H2O + NADP + Pyochelin (rxn43044)